kat7b (ZFIN:ZDB-GENE-030131-1901)
Organism: Danio rerio
Type: Gene Ontology causal activity model

Annotated activities:
- kat7b acts causally upstream of or within blood vessel development [mutant phenotype: PMID 29414790]